JNK pathway and cDDP resistance
C‐Jun N‐terminal kinase signalling pathway in response to cisplatin. Dong Yan, et al. J Cell Mol Med. 2016 Nov;20(11):2013-2019. PMC5082413, Figure 1

Candidate Homo sapiens genes, from OCR of the figure and alias matching: CASP8, JUN, MAPK8, MAPK10, MAP2K4, ABL1, CASP3, HRAS, FOS, FOSB, FOSL2, MYC, ATF2, ATR, BCL2, FOSL1, KRAS, NRAS, MAP2K7, CXCL8, CIP2A, MAPK9, TNF, JUNB, YY1AP1, JUND
